Variant: DHDDS deficiency
KEGG variant 79947v1, Homo sapiens
Type: Loss of function
Gene: DHDDS  dehydrodolichyl diphosphate synthase complex subunit DHDDS isoform 1

[Variations]
- mutations; OmimVar: 608172

[Networks]
- N-Glycan biosynthesis (nt06015)

[Diseases]
- Congenital disorders of glycosylation type I (H00118)

[References]
- Sabry S et al. A case of fatal Type I congenital disorders of glycosylation (CDG I) associated with low dehydrodolichol diphosphate synthase (DHDDS) activity. Orphanet J Rare Dis 11:84 (2016) PMID:27343064
